Pathway figure: Reconstruction of the biosynthetic pathway of B12 in S
Paper: Genome-Based Metabolic Reconstruction Unravels the Key Role of B12 in Methionine Auxotrophy of an Ortho-Phenylphenol-Degrading Sphingomonas haloaromaticamans. Chiara Perruchon, et al. Front Microbiol. 2019;10:3009. PMC6970198, F3

Caption: Reconstruction of the biosynthetic pathway of B12 in S. haloaromaticamans based on its genome analysis and assemblage with the Pathway Tools software suit v18.5 (). Enzyme names indicated with black or gray color were either detected or not detected in the genome of S. haloaromaticamans, respectively. Dashed arrows denote the steps of the cobalamin salvage pathway. Gene annotation evidence according to BioCyc and RefSeq database hits is provided in .
